Metabolic pathways (SABIO-RK pathway) (part 11 of 16)

1780. cis,cis-Muconate <-> (S)-5-Oxo-2,5-dihydrofuran-2-acetate
1781. NAD+ + H2O + 2-Hydroxymuconate semialdehyde <-> NADH + H+ + 2-Hydroxymuconate
1782. ATP + Coenzyme A + Butanoate <-> Diphosphate + AMP + Butanoyl-CoA
   acetate---CoA ligase (EC 6.2.1.1): Homo sapiens; Methanothermobacter thermautotrophicus
   propionate---CoA ligase (EC 6.2.1.17): Ralstonia solanacearum prpE (Q8XZ86); Salmonella enterica
   butyrate---CoA ligase (EC 6.2.1.2): Homo sapiens ACSM2B (Q68CK6)
1783. ATP + Butanoate <-> ADP + Butanoyl phosphate
   butyrate kinase (EC 2.7.2.7): Clostridium butyricum
   acetate kinase (EC 2.7.2.1): Methanosarcina thermophila ackA (P38502)
   cofactors: Mg2+; Mn2+
1784. Phosphate + Adenosine <-> Adenine + alpha-D-Ribose 1-phosphate
   purine-nucleoside phosphorylase (EC 2.4.2.1): Mycobacterium smegmatis; Pyrococcus furiosus mtnP (Q8U4Q8)
   S-methyl-5'-thioadenosine phosphorylase (EC 2.4.2.28): Mycobacterium smegmatis; Pyrococcus furiosus mtnP (Q8U4Q8)
   S-methyl-5'-thioinosine phosphorylase (EC 2.4.2.44): Pseudomonas aeruginosa PA3004 (Q9HZK1)
1785. ATP + Adenosine <-> ADP + AMP
   adenosine kinase (EC 2.7.1.20): Bombyx mori; Homo sapiens ADK (P55263); Leishmania donovani ADK (O96439); Mycobacterium tuberculosis adoK (A5U4N0)
   6-phosphofructokinase (EC 2.7.1.11): Aeropyrum pernix APE_0012 (Q9YG89)
   activators (+): KCl; Mg2+
   inhibitors (-): Adenine; GDP; GMP; IMP; Iodotubercidin
   cofactors: Mg2+
1786. H2O + Adenosine <-> Adenine + D-Ribose
1787. H2O + Adenosine <-> NH3 + Inosine
   adenosine deaminase (EC 3.5.4.4): Gallus gallus ADA2 (P84520); Helicobacter pylori HP_0267 (O25046); Homo sapiens ADA (P00813), LACC1 (Q8IV20); Mus musculus Ada (P03958); Plasmodium falciparum ADA (Q8IJA9); Thermotoga maritima mtaD (Q9X034); Xenopus laevis
   inhibitors (-): Deoxycoformycin; Hypoxanthine; Purine nucleoside
   cofactors: Zn2+
1788. Phosphate + Adenosine <-> Adenine + D-Ribose 1-phosphate
   S-methyl-5'-thioadenosine phosphorylase (EC 2.4.2.28): Homo sapiens MTAP (Q13126)
   purine-nucleoside phosphorylase (EC 2.4.2.1): Bacillus subtilis deoD (O34925); Escherichia coli; Homo sapiens LACC1 (Q8IV20)
1789. ATP + 2 D-Alanine <-> ADP + Phosphate + D-Alanyl-D-alanine
   D-alanine---D-alanine ligase (EC 6.3.2.4): Enterococcus faecalis vanB (Q06893); Enterococcus faecium vanA (P25051); Salmonella typhimurium
   inhibitors (-): Aminoalkyl phosphinate; Cycloserine
1790. ATP + L-Histidine + beta-Alanine <-> Diphosphate + AMP + Carnosine
   carnosine synthase (EC 6.3.2.11): Gallus gallus; Homo sapiens; Mus musculus; Rattus norvegicus
   inhibitors (-): 3-Methylhistidine; N(pai)-Methyl-L-histidine
1791. ATP + beta-Alanine + N(pai)-Methyl-L-histidine <-> Diphosphate + AMP + beta-Alanyl-N(pai)-methyl-L-histidine
1792. ATP + beta-Alanine + (R)-Pantoate <-> Diphosphate + AMP + (R)-Pantothenate
   pantoate---beta-alanine ligase (EC 6.3.2.1): Escherichia coli panC (P31663); Mycobacterium tuberculosis panC (P9WIL5)
   inhibitors (-): alpha,beta-Methylene ATP
   cofactors: K+; Mg2+
1793. Succinyl-CoA + Acetoacetate <-> Succinate + Acetoacetyl-CoA
   succinyl-CoA:acetate CoA-transferase (EC 2.8.3.18): Acetobacter aceti B3EY95
1794. Succinyl-CoA + Itaconate <-> Succinate + Itaconyl-CoA
1795. Succinyl-CoA + 3-Oxoadipate <-> Succinate + 3-Oxoadipyl-CoA
   3-oxoadipate CoA-transferase (EC 2.8.3.6): Pseudomonas sp. catJ (Q8VPF2), catI (Q8VPF3)
1796. H2O + Succinyl-CoA + 2,3,4,5-Tetrahydrodipicolinate <-> Coenzyme A + N-Succinyl-2-L-amino-6-oxoheptanedioate
   2,3,4,5-tetrahydropyridine-2,6-dicarboxylate N-succinyltransferase (EC 2.3.1.117): Escherichia coli dapD (P0A9D8)
1797. Succinyl-CoA + Oxalate <-> Succinate + Oxalyl-CoA
1798. H2O + IDP <-> Phosphate + IMP
1799. ATP + IDP <-> ADP + ITP
1800. H2O + dTMP <-> Phosphate + Thymidine
   Phosphoric monoester hydrolases (EC 3.1.3): Homo sapiens NT5C (Q8TCD5), NT5M (Q9NPB1); Mus musculus Nt5c (Q9JM14)
   5'-nucleotidase (EC 3.1.3.5): Escherichia coli; Helicobacter pylori hppA (Q6UC93); Rattus norvegicus Nt5c3b (Q6AYP7)
   nucleotidase (EC 3.1.3.31): Rattus norvegicus
   5'-deoxynucleotidase (EC 3.1.3.89): Saccharomyces cerevisiae YGK1 (P53144)
   activators (+): Cu2+; Mg2+; Na+
   cofactors: Co2+
1801. ATP + dTMP <-> ADP + dTDP
   dTMP kinase (EC 2.7.4.9): Escherichia coli tmk (P0A720); Mycobacterium tuberculosis tmk (P9WKE1)
   inhibitors (-): 3'-Azido-3'-deoxythymidine-monophosphate; 5-Methyl-dCMP
1802. NAD+ + Dihydrofolate <-> NADH + H+ + Folate
1803. NADP+ + Dihydrofolate <-> H+ + NADPH + Folate
   dihydrofolate reductase (EC 1.5.1.3): Bos taurus DHFR (P00376); Lactobacillus casei folA (P00381); Leishmania tarentolae PTR1 (P42556)
   pteridine reductase (EC 1.5.1.33): Leishmania tarentolae
1804. H2O + 10-Formyltetrahydrofolate <-> Formate + 5,6,7,8-Tetrahydrofolate
   formyltetrahydrofolate deformylase (EC 3.5.1.10): Sus scrofa
1805. H2O + NADP+ + 10-Formyltetrahydrofolate <-> H+ + NADPH + CO2 + 5,6,7,8-Tetrahydrofolate
   formyltetrahydrofolate dehydrogenase (EC 1.5.1.6): Rattus norvegicus Aldh1l1 (P28037); Sus scrofa
1806. 10-Formyltetrahydrofolate + 5'-Phosphoribosylglycinamide <-> 5,6,7,8-Tetrahydrofolate + 5'-Phosphoribosyl-N-formylglycinamide
   phosphoribosylglycinamide formyltransferase (EC 2.1.2.2): Escherichia coli purN (P08179)
   inhibitors (-): (6S)-N10-Formyltetrahydrofolate
1807. 10-Formyltetrahydrofolate + 1-(5'-Phosphoribosyl)-5-amino-4-imidazolecarboxamide <-> 5,6,7,8-Tetrahydrofolate + 1-(5'-Phosphoribosyl)-5-formamido-4-imidazolecarboxamide
   phosphoribosylaminoimidazolecarboxamide formyltransferase (EC 2.1.2.3): Gallus gallus; Homo sapiens ATIC (P31939)
   inhibitors (-): BW1540; BW2315
1808. Reduced thioredoxin + 3'-Phosphoadenylyl sulfate <-> Oxidized thioredoxin + Adenosine 3',5'-bisphosphate + Sulfite
1809. H2O + O2 + Methanethiol <-> H2O2 + Formaldehyde + Hydrogen sulfide
   methanethiol oxidase (EC 1.8.3.4): Homo sapiens SELENBP1 (Q13228); Hyphomicrobium sp. mtoX (A0A291P0C1); Mus musculus Selenbp1 (P17563)
1810. L-2,4-Diaminobutanoate <-> CO2 + 1,3-Diaminopropane
   diaminobutyrate decarboxylase (EC 4.1.1.86): Vibrio cholerae
   cofactors: Pyridoxal phosphate
1811. NADP+ + 2 gamma-L-Glutamyl-L-cysteine <-> H+ + NADPH + Bis-gamma-glutamylcystine
1812. gamma-L-Glutamyl-L-cysteine <-> L-Cysteine + 5-Oxoproline
1813. H2O + O2 + D-Glutamate <-> NH3 + H2O2 + 2-Oxoglutarate
   D-amino-acid oxidase (EC 1.4.3.3): Rhodosporidium toruloides DAO1 (P80324)
   D-aspartate oxidase (EC 1.4.3.1): Caenorhabditis elegans ddo-3 (O01739), ddo-1 (O45307), ddo-2 (Q19564); Homo sapiens DDO (Q99489)
   cofactors: FAD
1814. D-Glutamate <-> H2O + 5-Oxo-D-proline
1815. ATP + L-Histidine + 4-Aminobutanoate <-> Diphosphate + AMP + Homocarnosine
   carnosine synthase (EC 6.3.2.11): Homo sapiens; Rattus norvegicus
1816. L-erythro-3-Methylmalyl-CoA <-> H2O + Mesaconyl-CoA
1817. Acetoacetate <-> CO2 + Acetone
   acetoacetate decarboxylase (EC 4.1.1.4): Rattus norvegicus
1818. Acetoacetate <-> H2O + 3-Butynoate
1819. ATP + Coenzyme A + Acetoacetate <-> Diphosphate + AMP + Acetoacetyl-CoA
   acetoacetate---CoA ligase (EC 6.2.1.16): Rattus norvegicus Aacs (Q9JMI1); Zoogloea ramigera
   cofactors: K+; Mg2+
1820. Coenzyme A + 5'-O-[acetoxy(hydroxy)phosphoryl]adenosine <-> AMP + Acetyl-CoA
1821. H2O + Acetyl phosphate <-> Phosphate + Acetate
   acylphosphatase (EC 3.6.1.7): Bos taurus ACYP1 (P41500)
1822. Malonyl-[acyl-carrier protein] + Acetyl-[acyl-carrier protein] <-> CO2 + Holo-[acyl-carrier protein] + Acetoacetyl-[acp]
   beta-ketoacyl-acyl-carrier-protein synthase I (EC 2.3.1.41): Escherichia coli; Homo sapiens OXSM (Q9NWU1)
   beta-ketoacyl-acyl-carrier-protein synthase II (EC 2.3.1.179): Escherichia coli
1823. Malonyl-[acyl-carrier protein] + Dodecanoyl-[acyl-carrier protein] <-> CO2 + Holo-[acyl-carrier protein] + 3-Oxotetradecanoyl-[acp]
   beta-ketoacyl-acyl-carrier-protein synthase I (EC 2.3.1.41): Homo sapiens OXSM (Q9NWU1)
1824. NAD+ + Dodecanoyl-[acyl-carrier protein] <-> NADH + H+ + trans-Dodec-2-enoyl-[acp]
   enoyl-[acyl-carrier-protein] reductase (NADPH, A-specific) (EC 1.3.1.39): Staphylococcus aureus fabI (Q2FZQ3)
   enoyl-[acyl-carrier-protein] reductase (NADH) (EC 1.3.1.9): Pseudomonas aeruginosa fabV (Q9HZP8), fabI (Q9ZFE4); Spinacia oleracea
1825. NADP+ + Dodecanoyl-[acyl-carrier protein] <-> H+ + NADPH + trans-Dodec-2-enoyl-[acp]
   enoyl-[acyl-carrier-protein] reductase (NADPH, A-specific) (EC 1.3.1.39): Staphylococcus aureus fabI (Q2FZQ3)
   inhibitors (-): 5-Chloro-2-phenoxyphenol; 5-Ethyl-2-phenoxyphenol; Triclosan
1826. H2O + Dodecanoyl-[acyl-carrier protein] <-> Holo-[acyl-carrier protein] + Dodecanoate
   dodecanoyl-[acyl-carrier-protein] hydrolase (EC 3.1.2.21): Umbellularia californica FATB1 (Q41635)
1827. 6-Phospho-2-dehydro-3-deoxy-D-gluconate <-> D-Glyceraldehyde 3-phosphate + Pyruvate
1828. Palmitoyl-CoA + Retinol <-> Coenzyme A + All-trans-Retinyl palmitate
   retinol O-fatty-acyltransferase (EC 2.3.1.76): Gallus gallus; Homo sapiens DGAT1 (O75907)
   inhibitors (-): XP620
1829. H2O + Palmitoyl-CoA <-> Coenzyme A + Palmitate
   palmitoyl-CoA hydrolase (EC 3.1.2.2): Cricetulus griseus; Homo sapiens ACOT7 (O00154), ACOT2 (P49753), THEM4 (Q5T1C6), ACOT1 (Q86TX2), THEM5 (Q8N1Q8); Mus musculus Acot1 (O55137), Acot5 (Q6Q2Z6), Acot7 (Q91V12), Acot3 (Q9QYR7); Rattus norvegicus Acot7 (Q64559); Rhodotorula aurantiaca
   Thiolester hydrolases (EC 3.1.2): Escherichia coli entH (P0A8Y8); Homo sapiens ACOT13 (Q9NPJ3); Mus musculus Pctp (P53808), Acot13 (Q9CQR4)
   acyl-CoA hydrolase (EC 3.1.2.20): Homo sapiens ACOT13 (Q9NPJ3)
   palmitoyl[protein] hydrolase (EC 3.1.2.22): Bos taurus PPT1 (P45478)
   Carboxylic ester hydrolases (EC 3.1.1): Penicillium brevicompactum mpaH' (A0A0B5LB55)
1830. NADP+ + Palmitoyl-CoA <-> H+ + NADPH + trans-Hexadec-2-enoyl-CoA
   trans-2-enoyl-CoA reductase (NADPH) (EC 1.3.1.38): Rattus norvegicus
   enoyl-[acyl-carrier-protein] reductase (NADPH) (EC 1.3.1.104): Homo sapiens MECR (Q9BV79)
   activators (+): Bovine serum albumin
1831. FAD + Palmitoyl-CoA <-> FADH2 + trans-Hexadec-2-enoyl-CoA
   long-chain-acyl-CoA dehydrogenase (EC 1.3.8.8): Homo sapiens ACADM (P11310); Rattus norvegicus Acadl (P15650)
   activators (+): Electron-transferring flavoprotein; Phenazine methosulfate
1832. H2O + Pyridoxal phosphate <-> Phosphate + Pyridoxal
   pyridoxal phosphatase (EC 3.1.3.74): Homo sapiens PHOSPHO2 (Q8TCD6), PDXP (Q96GD0)
   activators (+): Mg2+
   cofactors: Mg2+
1833. 2-Amino-4,5-dihydroxy-6-one-heptanoate-7-phosphate <-> Phosphate + 2 H2O + 3-Amino-4-hydroxybenzoic acid
   Amine-lyases (EC 4.3.3): Streptomyces griseus griH (A0JC76)
   cofactors: Mn2+
1834. Carboxynorspermidine <-> CO2 + Bis(3-aminopropyl)amine
   carboxynorspermidine decarboxylase (EC 4.1.1.96): Vibrio vulnificus nspC (Q8D8D2)
   cofactors: Pyridoxal phosphate
1835. H2O + L-Cystathionine <-> L-Cysteine + NH3 + 2-Oxobutyrate
   cystathionine gamma-lyase (EC 4.4.1.1): Bacillus subtilis mccB (O05394); Homo sapiens CTH (P32929); Mus musculus Cth (Q8VCN5)
   inhibitors (-): Aminoethoxyvinylglycine; beta,beta,beta-Trifluoroalanine
   cofactors: Pyridoxal phosphate
1836. H2O + L-Cystathionine <-> Pyruvate + NH3 + L-Homocysteine
   dimethylpropiothetin dethiomethylase (EC 4.4.1.3): Arabidopsis thaliana At3g57050 (P53780); Bacillus sp.; Escherichia coli metB (P00935); Lactobacillus delbrueckii subsp. bulgaricus patC (Q8KVU4); Streptococcus anginosus lcd (Q8L0M8); Streptococcus gordonii lcd (Q8G9F6); Streptococcus mutans; Streptococcus oralis lcd (Q8G9F7); Streptococcus salivarius lcd (Q8G9F8); Streptococcus sobrinus lcd (Q8G9F5); Synechocystis sp. Q9ZHG9
   cysteine-S-conjugate beta-lyase (EC 4.4.1.13): Pelagibacter ubique metC (Q4FME3); Thermotoga maritima aar (Q9X0Z7); Wolbachia pipientis aar (Q73GL9)
   inhibitors (-): Aminoethoxyvinylglycine; Iodoacetamide; N-Ethylmaleimide
   cofactors: Pyridoxal phosphate
1837. L-Threonine <-> Glycine + Acetaldehyde
   low-specificity L-threonine aldolase (EC 4.1.2.48): Arabidopsis thaliana THA2 (Q9FPH3); Saccharomyces cerevisiae GLY1 (P37303)
   glycine hydroxymethyltransferase (EC 2.1.2.1): Plasmodium vivax A5K8L9
   cofactors: Pyridoxal phosphate
1838. L-Threonine <-> NH3 + 2-Oxobutyrate
   L-serine ammonia-lyase (EC 4.3.1.17): Rattus norvegicus Sds (P09367)
   threonine ammonia-lyase (EC 4.3.1.19): Arabidopsis thaliana OMR1 (Q9ZSS6); Bacillus subtilis ilvA (P37946); Escherichia coli tdcB (P0AGF6); Homo sapiens SDS (P20132), SDSL (Q96GA7); Salmonella typhimurium tdcB (P11954)
   activators (+): AMP; CMP; K+; Reduced glutathione; Valine
   inhibitors (-): Isoleucine
   cofactors: Pyridoxal phosphate
1839. NAD+ + L-Threonine <-> NADH + H+ + L-2-Amino-3-oxobutanoate
   L-threonine 3-dehydrogenase (EC 1.1.1.103): Capra hircus; Escherichia coli tdh (P07913); Flavobacterium frigidimaris ltd (Q8KZM4); Gallus gallus; Pyrococcus horikoshii tdh (O58389)
   inhibitors (-): ADPribose; Methylglyoxal; Pyruvate
1840. NAD+ + L-Threonine <-> NADH + H+ + 2-Amino-acetoacetate
   L-threonine 3-dehydrogenase (EC 1.1.1.103): Gallus gallus
   L-serine 3-dehydrogenase (NAD+) (EC 1.1.1.387): Pseudomonas aeruginosa
1841. L-Threonine <-> L-Threonine O-3-phosphate
1842. L-Threonine <-> D-Threonine
1843. H2O + O2 + Serotonin <-> NH3 + H2O2 + 5-Hydroxyindoleacetaldehyde
   monoamine oxidase (EC 1.4.3.4): Mesocricetus auratus; Rattus norvegicus Maob (P19643), Maoa (P21396)
   inhibitors (-): 7-O-(2,3-Dihydroxypropyl)-daidzein; 7-O-2-(1,3-Dioxanyl)ethyl-daidzein; 7-O-4-Bromobutyl-daidzein; 7-O-4-Bromohexyl-daidzein; 7-O-Allyl-daidzein; 7-O-Ethyl-daidzein; 7-O-omega-Bromopropyl-daidzein; Daidzein-7-O-[omega-carboxydecyl] ether; Deczein; Hepzein; Hexzein
   cofactors: FAD
1844. H2O + 5-Hydroxy-N-formylkynurenine <-> Formate + 5-Hydroxykynurenine
1845. H2O + O2 + Dopamine <-> NH3 + H2O2 + 3,4-Dihydroxyphenylacetaldehyde
1846. O2 + L-Ascorbate + Dopamine <-> H2O + L-Noradrenaline + Dehydroascorbate
   dopamine beta-monooxygenase (EC 1.14.17.1): Bos taurus DBH (P15101); Gallus gallus Q9I9A1
1847. ATP + Coenzyme A + 4-Coumarate <-> Diphosphate + AMP + 4-Coumaroyl-CoA
   4-coumarate---CoA ligase (EC 6.2.1.12): Arabidopsis thaliana 4CL1 (Q42524), 4CL4 (Q9LU36), 4CL2 (Q9S725), 4CL3 (Q9S777); Petroselinum crispum
1848. O2 + L-Tyrosyl-[pcp] <-> H2O + beta-Hydroxy-L-tyrosyl-[pcp]
1849. H+ + NADPH + O2 + N-Hydroxy-L-tyrosine <-> H2O + NADP+ + N,N-Dihydroxy-L-tyrosine
1850. H2O + O2 + Tyramine <-> NH3 + H2O2 + 4-Hydroxyphenylacetaldehyde
   monoamine oxidase (EC 1.4.3.4): Homo sapiens MAOA (P21397), MAOB (P27338); Rattus norvegicus Maob (P19643), Maoa (P21396)
   primary-amine oxidase (EC 1.4.3.21): Homo sapiens AOC2 (O75106); Lathyrus cicera; Lens culinaris
   cofactors: FAD
1851. H2O + N-Carbamoylsarcosine <-> CO2 + NH3 + Sarcosine
1852. ATP + L-Proline <-> Diphosphate + AMP + L-Prolyl-[pcp]
1853. L-Proline + NADP+ <-> H+ + NADPH + 1-Pyrroline-2-carboxylate
   1-pyrroline-2-carboxylate reductase [NAD(P)H] (EC 1.5.1.49): Agrobacterium tumefaciens Atu4676 (Q7CVK1); Bacillus cereus arcB (Q63FA5), BCE_0995 (Q73CR9), BC_0906 (Q81HB0); Bacillus thuringiensis arcB (Q6HMS8); Burkholderia ambifaria Bamb_3766 (Q0B953), Bamb_3547 (Q0B9S2); Burkholderia multivorans ocd (A9AKH1), ybiC (A9ALD3); Burkholderia pseudomallei Q3JFG0; Burkholderia thailandensis BTH_II1457 (Q2T596); Colwellia psychrerythraea lhpI (Q485R8); Paracoccus denitrificans Pden_1185 (A1B196); Pseudomonas aeruginosa lhpD (Q9I492); Pseudomonas fluorescens PFL_3547 (Q4KAT3), PFL_1416 (Q4KGT8); Rhodobacter sphaeroides; Roseobacter denitrificans RD1_0323 (Q16D96); Shewanella loihica Shew_2955 (A3QH73); Silicibacter pomeroyi SPO3821 (Q5LLV0); Sulfitobacter sp.
   pyrroline-2-carboxylate reductase (EC 1.5.1.1): Azospirillum brasilense lhpI (V5YW53)
   Delta1-piperideine-2-carboxylate reductase (EC 1.5.1.21): Pseudomonas aeruginosa lhpD (Q9I492)
1854. NAD+ + L-Proline <-> NADH + H+ + (S)-1-Pyrroline-5-carboxylate
   pyrroline-5-carboxylate reductase (EC 1.5.1.2): Arabidopsis thaliana PROC1 (P54904); Homo sapiens PYCR2 (Q96C36); Pisum sativum PROC (Q04708); Pseudomonas aeruginosa; Rattus norvegicus Pycr3 (Q5PQJ6), Pycr2 (Q6AY23)
   inhibitors (-): 3,5-Dichloropyridyl-aminomethylenebisphosphonic acid; NADP+
1855. L-Proline + NADP+ <-> H+ + NADPH + (S)-1-Pyrroline-5-carboxylate
   pyrroline-5-carboxylate reductase (EC 1.5.1.2): Arabidopsis thaliana PROC1 (P54904); Homo sapiens PYCR2 (Q96C36); Pisum sativum PROC (Q04708); Pseudomonas aeruginosa; Rattus norvegicus
   inhibitors (-): 3,5-Dichloropyridyl-aminomethylenebisphosphonic acid
1856. L-Proline <-> D-Proline
   4-hydroxyproline epimerase (EC 5.1.1.8): Pseudomonas putida Pput_1285 (A5VZY6)
   proline racemase (EC 5.1.1.4): Trypanosoma cruzi PA45-A (Q4DA80), PA45-B (Q868H8)
   inhibitors (-): Pyrrole-2-carboxylate
1857. NAD+ + L-Proline <-> NADH + H+ + 1-Pyrroline-2-carboxylate
   1-pyrroline-2-carboxylate reductase [NAD(P)H] (EC 1.5.1.49): Bacillus cereus arcB (Q63FA5), BCE_0995 (Q73CR9), BC_0906 (Q81HB0); Bacillus thuringiensis arcB (Q6HMS8); Burkholderia ambifaria Bamb_3766 (Q0B953); Burkholderia pseudomallei Q3JFG0; Burkholderia thailandensis BTH_II1457 (Q2T596); Colwellia psychrerythraea lhpI (Q485R8); Paracoccus denitrificans Pden_1185 (A1B196); Rhodobacter sphaeroides RSP_0854 (Q3IZJ8); Roseobacter denitrificans RD1_0323 (Q16D96); Shewanella loihica Shew_2955 (A3QH73); Silicibacter pomeroyi SPO3821 (Q5LLV0); Sulfitobacter sp.
   pyrroline-2-carboxylate reductase (EC 1.5.1.1): Azospirillum brasilense lhpI (V5YW53)
1858. H2O + O2 + Putrescine <-> NH3 + H2O2 + 4-Aminobutanal
   diamine oxidase (EC 1.4.3.22): Lathyrus cicera; Lens culinaris; Pisum sativum; Sus scrofa AOC1 (Q9TRC7)
   primary-amine oxidase (EC 1.4.3.21): Hyoscyamus niger; Nicotiana tabacum MPO1 (A4GZ88); Pisum sativum Q43077
   inhibitors (-): Tyramine
1859. Putrescine + S-Adenosylmethioninamine <-> 5'-Deoxy-5'-(methylthio)adenosine + Spermidine
   spermidine synthase (EC 2.5.1.16): Brassica rapa subsp. pekinensis; Homo sapiens; Mammalia; Pyrococcus furiosus speE (Q8U4G1); Thermotoga maritima speE (Q9WZC2)
1860. Phosphate + NADP+ + L-Glutamate 5-semialdehyde <-> H+ + NADPH + L-Glutamyl 5-phosphate
   glutamate-5-semialdehyde dehydrogenase (EC 1.2.1.41): Pseudomonas aeruginosa
1861. L-Glutamate 5-semialdehyde <-> H2O + (S)-1-Pyrroline-5-carboxylate
1862. NAD+ + H2O + L-Glutamate 5-semialdehyde <-> NADH + H+ + L-Glutamate
   L-glutamate gamma-semialdehyde dehydrogenase (EC 1.2.1.88): Rattus norvegicus Aldh4a1 (P0C2X9)
1863. 2-Oxo acid + D-Ornithine <-> D-Amino acid + 5-Amino-2-oxopentanoate
1864. D-Ornithine <-> (2R,4S)-2,4-Diaminopentanoate
1865. H2O + O2 + D-Ornithine <-> NH3 + H2O2 + 5-Amino-2-oxopentanoate
1866. D-Ornithine <-> 2,4-Diaminopentanoate
1867. D-Ornithine <-> Bacitracin
1868. ATP + L-2-Aminoadipate <-> Diphosphate + L-2-Aminoadipate adenylate
   L-2-aminoadipate reductase (EC 1.2.1.95): Saccharomyces cerevisiae LYS2 (P07702)
1869. ATP + D-Alanyl-D-alanine + UDP-N-acetylmuramoyl-L-alanyl-D-glutamyl-L-lysine <-> ADP + Phosphate + UDP-N-acetylmuramoyl-L-alanyl-D-glutamyl-L-lysyl-D-alanyl-D-alanine
   D-alanine---D-alanine ligase (EC 6.3.2.4): Enterococcus faecalis
   inhibitors (-): D-2-Aminobutyryl-D-2-aminobutyrate; D-2-Aminobutyryl-D-alanine; D-Alanyl-D-2-aminobutyrate; D-Norvalinyl-D-alanine; D-Seryl-D-alanine; D-Valinyl-D-alanine
1870. H2O + N6-Acetyl-L-lysine <-> L-Lysine + Acetate
1871. 6-Amino-2-oxohexanoate <-> H2O + delta1-Piperideine-2-carboxylate
1872. L-beta-Lysine <-> (3S,5S)-3,5-Diaminohexanoate
1873. ATP + D-Alanyl-D-alanine + UDP-N-acetylmuramoyl-L-alanyl-gamma-D-glutamyl-L-lysine <-> ADP + Phosphate + UDPMurAc(oyl-L-Ala-D-gamma-Glu-L-Lys-D-Ala-D-Ala)
1874. H2O + 5-Aminopentanamide <-> NH3 + 5-Aminopentanoate
1875. D-Lysine <-> 2,5-Diaminohexanoate
   beta-lysine 5,6-aminomutase (EC 5.4.3.3): Clostridium sticklandii kamE (E3PRJ4), kamD (E3PRJ5)
   cofactors: Coenzyme B12; Pyridoxal phosphate
1876. H2O + beta-Alanyl-L-lysine <-> L-Lysine + beta-Alanine
1877. H2O + O2 + Cadaverine <-> NH3 + H2O2 + 5-Aminopentanal
   primary-amine oxidase (EC 1.4.3.21): Hyoscyamus niger; Nicotiana tabacum MPO1 (A4GZ88); Pisum sativum Q43077
   diamine oxidase (EC 1.4.3.22): Lathyrus cicera; Sus scrofa AOC1 (Q9TRC7)
1878. Phosphate + Sulfoacetaldehyde <-> Acetyl phosphate + Sulfite
1879. 4-(2-Aminophenyl)-2,4-dioxobutanoate <-> H2O + Kynurenate
1880. D-4-Hydroxy-2-oxoglutarate <-> Pyruvate + Glyoxylate
   4-hydroxy-2-oxoglutarate aldolase (EC 4.1.3.16): Bos taurus HOGA1 (Q0P5I5)
1881. D-Aspartate + D-4-Hydroxy-2-oxoglutarate <-> Oxaloacetate + L-erythro-4-Hydroxyglutamate
1882. Clavaminic acid <-> Clavulanate-9-aldehyde
1883. H+ + NADPH + Succinate semialdehyde <-> NADP+ + 4-Hydroxybutanoate
   alcohol dehydrogenase (NADP+) (EC 1.1.1.2): Homo sapiens AKR1A1 (P14550); Sus scrofa
   With NAD(+) or NADP(+) as acceptor (EC 1.1.1): Homo sapiens AKR7A2 (O43488); Rattus norvegicus Akr7a3 (P38918), Akr7a2 (Q8CG45)
   Succinic semialdehyde reductase (EC 1.1.1.n11): Arabidopsis thaliana GLYR2 (F4I907); Homo sapiens AKR7A2 (O43488); Metallosphaera sedula; Mus musculus Akr7a2 (Q8CG76); Rattus norvegicus Akr7a3 (P38918)
   Oxidoreductases (EC 1): Rattus norvegicus Akr7a3 (P38918)
   inhibitors (-): 4-Hydroxybenzaldehyde; Citrate; N-Formylglycine; Succinate; Tartrate
1884. H2O + NADP+ + Succinate semialdehyde <-> H+ + NADPH + Succinate
   2,5-dioxovalerate dehydrogenase (EC 1.2.1.26): Acinetobacter baylyi ACIAD0131 (Q6FFQ0); Halobacterium volcanii
   succinate-semialdehyde dehydrogenase (NADP+) (EC 1.2.1.79): Mycobacterium bovis; Mycobacterium smegmatis; Mycobacterium tuberculosis gabD2 (P9WNX7), gabD1 (P9WNX9)
   aldehyde reductase (EC 1.1.1.21): Sus scrofa
1885. NAD+ + H2O + Succinate semialdehyde <-> NADH + H+ + Succinate
   succinate-semialdehyde dehydrogenase (NAD+) (EC 1.2.1.24): Acinetobacter baylyi tgnE (Q6F9G0); Homo sapiens ALDH5A1 (P51649)
   aldehyde dehydrogenase (NAD+) (EC 1.2.1.3): Bos taurus; Homo sapiens; Rattus norvegicus
   L-glutamate gamma-semialdehyde dehydrogenase (EC 1.2.1.88): Homo sapiens; Rattus norvegicus Aldh4a1 (P0C2X9)
   2,5-dioxovalerate dehydrogenase (EC 1.2.1.26): Acinetobacter baylyi ACIAD0131 (Q6FFQ0)
   succinate-semialdehyde dehydrogenase (NADP+) (EC 1.2.1.79): Mycobacterium tuberculosis gabD2 (P9WNX7), gabD1 (P9WNX9)
   inhibitors (-): AMP
1886. Indolepyruvate <-> CO2 + Indole-3-acetaldehyde
   indolepyruvate decarboxylase (EC 4.1.1.74): Enterobacter cloacae ipdC (P23234); Saccharomyces cerevisiae
1887. NAD+ + trans-4-Hydroxy-L-proline <-> NADH + H+ + 4-Oxoproline
1888. NADP+ + trans-4-Hydroxy-L-proline <-> H+ + NADPH + 4-Oxoproline
1889. NADP+ + trans-4-Hydroxy-L-proline <-> H+ + NADPH + L-1-Pyrroline-3-hydroxy-5-carboxylate
1890. FAD + trans-4-Hydroxy-L-proline <-> FADH2 + L-1-Pyrroline-3-hydroxy-5-carboxylate
1891. NAD+ + trans-4-Hydroxy-L-proline <-> NADH + H+ + L-1-Pyrroline-3-hydroxy-5-carboxylate
1892. trans-4-Hydroxy-L-proline <-> cis-4-Hydroxy-D-proline
   4-hydroxyproline epimerase (EC 5.1.1.8): Agrobacterium tumefaciens Atu4684 (A9CH01), Atu0398 (A9CKB4); Agrobacterium vitis Avi_0518 (B9JQV3); Bacillus cereus BCE_0994 (Q73CS0); Bacillus thuringiensis prdF (Q6HMS9); Brucella melitensis biotype 1 BMEI1586 (Q8YFD6); Burkholderia multivorans prdF (A9AKG8), prdF (A9AQW9); Burkholderia thailandensis BTH_II2067 (Q2T3J4); Chromobacterium violaceum CV_2826 (Q7NU77); Chromohalobacter salexigens Csal_2339 (Q1QV19); Labrenzia aggregata SIAM614_28492 (A0NXQ7); Labrenzia alexandrii SADFL11_2813 (B9R4E3); Ochrobactrum anthropi Oant_0439 (A6WW16), Oant_1111 (A6WXX7); Paracoccus denitrificans hypF (A1BBM5); Pseudomonas putida Pput_1285 (A5VZY6); Rhizobium etli RHE_CH00452 (Q2KD13); Rhizobium meliloti RB0260 (Q92WR9); Shewanella loihica Shew_2363 (A3QFI1); Streptosporangium roseum Sros_6004 (D2AV87); Xanthomonas campestris XCC2415 (Q8P833)
1893. H+ + NADPH + O2 + Kaempferol <-> H2O + NADP+ + Quercetin
1894. NAD+ + Coenzyme A + (S)-Methylmalonate semialdehyde <-> NADH + H+ + CO2 + Propanoyl-CoA
   methylmalonate-semialdehyde dehydrogenase (acylating) (EC 1.2.1.27): Rattus norvegicus Aldh6a1 (Q02253)
1895. NAD+ + Coenzyme A + (S)-Methylmalonate semialdehyde <-> NADH + H+ + (R)-2-Methyl-3-oxopropanoyl-CoA
1896. NAD+ + H2O + (S)-Methylmalonate semialdehyde <-> NADH + H+ + Methylmalonate
1897. Gibberellin A19 <-> CO2 + Gibberellin A20
   With 2-oxoglutarate as one donor, and incorporation of one atom of oxygen into each donor (EC 1.14.11): Triticum aestivum GA20ox1D (O04705)
1898. H2O + 6-Acetamido-2-oxohexanoate <-> Acetate + 6-Amino-2-oxohexanoate
1899. NAD+ + H2O + 5-Oxopentanoate <-> NADH + H+ + Glutarate
   L-glutamate gamma-semialdehyde dehydrogenase (EC 1.2.1.88): Homo sapiens
1900. 5-O-(1-Carboxyvinyl)-3-phosphoshikimate <-> Phosphate + Chorismate
   chorismate synthase (EC 4.2.3.5): Neurospora crassa aro-2 (Q12640)
   cofactors: NADPH; Riboflavin-5-phosphate
1901. L-Rhamnulose 1-phosphate <-> Glycerone phosphate + L-Lactaldehyde
   rhamnulose-1-phosphate aldolase (EC 4.1.2.19): Escherichia coli rhaD (P32169)
1902. H2O + L-Rhamnono-1,4-lactone <-> L-Rhamnonate
1903. NAD+ + H2O + Hypotaurine <-> NADH + H+ + Taurine
1904. NADP+ + (R)-Pantoate <-> H+ + NADPH + 2-Dehydropantoate
   2-dehydropantoate 2-reductase (EC 1.1.1.169): Escherichia coli panE (P0A9J4)
   ketol-acid reductoisomerase (EC 1.1.1.86): Escherichia coli ilvC (P05793)
   activators (+): 2,2,2-Trifluoroethylamine; 2-Aminopropane; 2-Fluoroethylamine; Acetate; Butylamine; Ethanolamine; Ethylamine; Formate; Methylamine; NH3; Propargylamine; Propylamine; beta-Aminopropionitrile
   cofactors: Mg2+
1905. H2O + Dephospho-CoA <-> AMP + 4'-Phosphopantetheine
1906. ATP + Dephospho-CoA <-> ADP + Coenzyme A
   dephospho-CoA kinase (EC 2.7.1.24): Escherichia coli; Homo sapiens COASY (Q13057); Rattus norvegicus Dcakd (Q6AY55); Sus scrofa
   cofactors: Mg2+
1907. NADP+ + GDP-L-fucose <-> H+ + NADPH + GDP-4-dehydro-D-rhamnose
   GDP-L-fucose synthase (EC 1.1.1.271): Escherichia coli
1908. L-Fuculose 1-phosphate <-> Glycerone phosphate + L-Lactaldehyde
   L-fuculose-phosphate aldolase (EC 4.1.2.17): Escherichia coli fucA (P0AB87)
1909. D-Glucarate <-> H2O + 5-Dehydro-4-deoxy-D-glucarate
   glucarate dehydratase (EC 4.2.1.40): Acinetobacter baylyi gudD (Q6FFQ2); Escherichia coli gudD (P0AES2), gudX (Q46915); Pseudomonas putida gudD (P42206)
   cofactors: Mg2+
1910. NADP+ + 3-Dehydro-L-gulonate <-> H+ + NADPH + (4R,5S)-4,5,6-Trihydroxy-2,3-dioxohexanoate
1911. ATP + 3-Dehydro-L-gulonate <-> ADP + 3-Dehydro-L-gulonate 6-phosphate
1912. 3-Dehydro-L-gulonate <-> CO2 + L-Xylulose
1913. NAD+ + 3-Dehydro-L-gulonate <-> NADH + H+ + (4R,5S)-4,5,6-Trihydroxy-2,3-dioxohexanoate
1914. ATP + meso-2,6-Diaminoheptanedioate + UDP-N-acetylmuramoyl-L-alanyl-D-glutamate <-> ADP + Phosphate + UDP-N-acetylmuramoyl-L-alanyl-D-gamma-glutamyl-meso-2,6-diaminopimelate
   UDP-N-acetylmuramoyl-L-alanyl-D-glutamate---2,6-diaminopimelate ligase (EC 6.3.2.13): Mycobacterium tuberculosis murE (P9WJL3)
   inhibitors (-): 2-Chloro-5-(5-{[3-(3-nitrophenyl)-4-oxo-2-thioxo-1,3-thiazolidin-5-ylidene]methyl}-2-furyl)benzoic acid; 2-Chloro-5-(5-{[3-(4-nitrophenyl)-4-oxo-2-thioxo-1,3-thiazolidin-5-ylidene]methyl}-2-furyl)benzoic acid; Cycloserine
   cofactors: Mg2+
1915. CMP-3-deoxy-D-manno-octulosonate + 2,3,2'3'-Tetrakis(3-hydroxytetradecanoyl)-D-glucosaminyl-1,6-beta-D-glucosamine 1,4'-bisphosphate <-> CMP + 3-Deoxy-D-manno-octulosonyl-lipid IV(A)
1916. CMP-3-deoxy-D-manno-octulosonate + 3-Deoxy-D-manno-octulosonyl-lipid IV(A) <-> CMP + Di[3-deoxy-D-manno-octulosonyl]-lipid IV(A)
1917. H2O + 3-Phosphonopyruvate <-> Pyruvate + Phosphate
   phosphonopyruvate hydrolase (EC 3.11.1.3): Variovorax sp.
   activators (+): Mg2+
   inhibitors (-): Oxalate
1918. 3-Phosphonopyruvate <-> CO2 + 2-Phosphonoacetaldehyde
   phosphonopyruvate decarboxylase (EC 4.1.1.82): Bacteroides fragilis
   activators (+): Mg2+
1919. H2O + (2R)-2-Phospho-3-sulfolactate <-> Phosphate + (2R)-3-Sulfolactate
1920. 2-Dehydro-3-deoxy-D-arabino-heptonate 7-phosphate <-> Phosphate + 3-Dehydroquinate
   3-dehydroquinate synthase (EC 4.2.3.4): Actinidia chinensis DHQS (U3KRF2); Aspergillus nidulans aromA (P07547); Escherichia coli aroB (P07639); Pyrococcus furiosus aroB (Q8U0A8)
   cofactors: Co2+; NAD+
1921. H2O + 2-Oxoglutaramate <-> NH3 + 2-Oxoglutarate
   omega-amidase (EC 3.5.1.3): Arabidopsis thaliana NLP3 (Q8RUF8); Rattus norvegicus
1922. CTP + D-Tagatose 6-phosphate <-> CDP + D-Tagatose 1,6-bisphosphate
1923. H2O + CTP <-> NH3 + UTP
1924. CTP + Choline phosphate <-> Diphosphate + CDPcholine
   choline-phosphate cytidylyltransferase (EC 2.7.7.15): Pisum sativum P93470; Rattus norvegicus; Secale cereale
   N-methylphosphoethanolamine cytidylyltransferase (EC 2.7.7.57): Lemna paucicostata
   activators (+): Dioleoyl phosphatidylglycerol; Dipalmitoyl phosphatidylglycerol; Phosphatidylglycerol
   inhibitors (-): ATP; CMP
   cofactors: Mg2+
1925. CTP + D-Glucose 1-phosphate <-> Diphosphate + CDPglucose
   glucose-1-phosphate cytidylyltransferase (EC 2.7.7.33): Salmonella typhi rfbF (Q8Z5I4)
1926. H2O + CTP <-> Phosphate + CDP
   acid phosphatase (EC 3.1.3.2): Homo sapiens ACP5 (P13686); Musa acuminata
   nucleoside-triphosphatase (EC 3.6.1.15): Homo sapiens NTPCR (Q9BSD7); SARS coronavirus
   Metalloendopeptidases (EC 3.4.24): Escherichia coli ftsH (P0AAI3)
   Phosphoric monoester hydrolases (EC 3.1.3): Escherichia coli cca (P06961)
   In phosphorous-containing anhydrides (EC 3.6.1): Escherichia coli rsgA (P39286)
   adenosinetriphosphatase (EC 3.6.1.3): Methanocaldococcus jannaschii pan (Q58576)
   RNA helicase (EC 3.6.4.13): Bamboo mosaic virus O37174
   activators (+): Ni2+
   cofactors: Mg2+
1927. CTP + Ethanolamine phosphate <-> Diphosphate + CDPethanolamine
   ethanolamine-phosphate cytidylyltransferase (EC 2.7.7.14): Ricinus communis B9S1W1
   cofactors: Mg2+
1928. CTP + 1,2-Diacyl-sn-glycerol 3-phosphate <-> Diphosphate + CDP-1,2-diacylglycerol
   phosphatidate cytidylyltransferase (EC 2.7.7.41): Bacillus subtilis cdsA (O31752)
   activators (+): K+; Mg2+
1929. CTP + Dolichol <-> CDP + Dolichyl phosphate
1930. H2O + CTP <-> Diphosphate + CMP
   In phosphorous-containing anhydrides (EC 3.6.1): Arabidopsis thaliana NUDT1 (Q9CA40)
   nucleoside-triphosphate diphosphatase (EC 3.6.1.9): Methanocaldococcus jannaschii MJ0226 (Q57679); Mus musculus Enpp1 (P06802)
   (d)CTP diphosphatase (EC 3.6.1.65): Escherichia coli
   ATP diphosphatase (EC 3.6.1.8): Mycobacterium smegmatis
   cofactors: Mg2+
1931. CTP + alpha-D-Glucose 1-phosphate <-> Diphosphate + CDPglucose
1932. L-Asparagine + 2-Oxo acid <-> L-Amino acid + 2-Oxosuccinamate
1933. H2O + L-Asparagine <-> L-Aspartate + NH3
   asparaginase (EC 3.5.1.1): Arabidopsis thaliana At3g16150 (Q8GXG1); Escherichia coli ansB (P00805); Mycobacterium tuberculosis ansA (P9WPX5); Nostoc sp. all3922 (Q8YQB1); Saccharomyces cerevisiae ASP3-1 (P0CZ17); Solanum lycopersicum LOC101245157 (A0A3Q7H1V9); Synechocystis sp. sll0422 (P74383)
   glutamin-(asparagin-)ase (EC 3.5.1.38): Acinetobacter glutaminasificans ansB (P10172)
   N4-(beta-N-acetylglucosaminyl)-L-asparaginase (EC 3.5.1.26): Elizabethkingia meningoseptica; Homo sapiens AGA (P20933)
   beta-aspartyl-peptidase (EC 3.4.19.5): Arabidopsis thaliana At5g08100 (P50287); Escherichia coli iaaA (P37595); Lupinus luteus Q9ZSD6
   cofactors: K+
1934. L-Asparagine <-> H2O + 3-Cyano-L-alanine
   3-cyanoalanine hydratase (EC 4.2.1.65): Lupinus angustifolius NIT4B (Q3LRV4), NIT4A (Q5QGZ8)
1935. ATP + D-1-Aminopropan-2-ol O-phosphate + Adenosyl cobyrinate hexaamide <-> ADP + Phosphate + Adenosyl cobinamide phosphate
1936. ATP + 2-(Formamido)-N1-(5'-phosphoribosyl)acetamidine <-> ADP + Phosphate + Aminoimidazole ribotide
   phosphoribosylformylglycinamidine cyclo-ligase (EC 6.3.3.1): Escherichia coli purM (P08178)
   cofactors: K+; Mg2+
1937. H2O + D-Glutamine <-> NH3 + D-Glutamate
1938. Isoliquiritigenin <-> Liquiritigenin
   chalcone isomerase (EC 5.5.1.6): Medicago sativa CHI1 (P28012)
   enzyme (EC ): Medicago sativa
1939. 1-(5-Phospho-D-ribosyl)-5-amino-4-imidazolecarboxylate <-> CO2 + Aminoimidazole ribotide
   5-(carboxyamino)imidazole ribonucleotide mutase (EC 5.4.99.18): Escherichia coli purE (P0AG18)
1940. NAD+ + H2O + Indole-3-acetaldehyde <-> NADH + H+ + Indole-3-acetate
   aldehyde dehydrogenase (NAD+) (EC 1.2.1.3): Homo sapiens ALDH2 (P05091)
   aldehyde dehydrogenase [NAD(P)+] (EC 1.2.1.5): Rattus norvegicus
1941. H2O + O2 + Indole-3-acetaldehyde <-> H2O2 + Indole-3-acetate
   indole-3-acetaldehyde oxidase (EC 1.2.3.7): Arabidopsis thaliana AAO3 (Q7G9P4)
1942. H2O + alpha-Lactose <-> alpha-D-Glucose + D-Galactose
1943. Sucrose + 1-alpha-D-Galactosyl-myo-inositol <-> Raffinose + myo-Inositol
   galactinol---sucrose galactosyltransferase (EC 2.4.1.82): Vicia faba
1944. Phosphate + Sucrose <-> alpha-D-Glucose 1-phosphate + D-Fructose
1945. H2O + Sucrose <-> D-Glucose + D-Fructose
   amylosucrase (EC 2.4.1.4): Deinococcus radiodurans; Neisseria polysaccharea ams (Q9ZEU2)
   beta-fructofuranosidase (EC 3.2.1.26): Acer pseudoplatanus; Arabidopsis thaliana CWINV1 (Q43866); Daucus carota Q9ZR47; Glycine max cwinv (Q7XA49); Pyrus pyrifolia PpAIV1 (B2NIA0), PpAIV2 (B2NIA1); Rumex dentatus; Saccharum officinarum; Solanum lycopersicum TIV1 (P29000); Solanum tuberosum; Streptococcus mutans scrB (P13522)
   inulosucrase (EC 2.4.1.9): Lactobacillus johnsonii inuJ (Q74K42)
   levansucrase (EC 2.4.1.10): Streptococcus salivarius ftf (Q55242)
   inhibitors (-): ATP; CTP; Ca2+; Cu2+; GTP; Magnesium chloride; Mercuric chloride; Mn2+; Pyridoxal phosphate; SDS; Tris chloride; Tromethamine; UTP; Urea; p-Chloromercuribenzoate
   cofactors: Ca2+
1946. Phosphate + Sucrose <-> D-Glucose 1-phosphate + D-Fructose
   sucrose 6F-phosphate phosphorylase (EC 2.4.1.329): Thermoanaerobacterium thermosaccharolyticum spp (D9TT09)
1947. NADP+ + D-Sorbitol <-> H+ + NADPH + alpha-D-Glucose
   alcohol dehydrogenase (NADP+) (EC 1.1.1.2): Mus musculus
1948. FAD + D-Sorbitol <-> L-Sorbose + FADH2
1949. NAD+ + D-Sorbitol <-> NADH + H+ + D-Fructose
   L-arabinitol 4-dehydrogenase (EC 1.1.1.12): Trichoderma reesei lad1 (Q96V44)
   L-iditol 2-dehydrogenase (EC 1.1.1.14): Bos taurus SORD (Q58D31); Homo sapiens SORD (Q00796); Ovis aries SORD (P07846); Rattus norvegicus Sord (P27867)
   D-xylulose reductase (EC 1.1.1.9): Candida sp. (strain HA167)
   activators (+): NaCl
   inhibitors (-): 1,10-Phenanthroline; 2-Hydroxymethyl-4-(4-(N,N-dimethylaminosulfonyl)-1-piperazino)pyrimidine; Fructose 6-phosphate; Glucose 6-phosphate; KCN; L-Cysteine; Quercetin; Sorbitol 6-phosphate
1950. H+ + Dialdehyde <-> H2O + 4,21-Dehydrocorynantheine aldehyde
1951. GTP + Adenosyl cobinamide phosphate <-> Diphosphate + Adenosine-GDP-cobinamide
   adenosylcobinamide-phosphate guanylyltransferase (EC 2.7.7.62): Methanocaldococcus jannaschii
1952. H2O + O-1-Alk-1-enyl-2-acyl-sn-glycero-3-phosphoethanolamine <-> Ethanolamine phosphate + 1-Alkenyl-2-acylglycerol
1953. H2O + O-1-Alk-1-enyl-2-acyl-sn-glycero-3-phosphoethanolamine <-> Ethanolamine + 2-Acyl-1-(1-alkenyl)-sn-glycero-3-phosphate
1954. H2O + O-1-Alk-1-enyl-2-acyl-sn-glycero-3-phosphoethanolamine <-> Carboxylate + 1-(1-Alkenyl)-sn-glycero-3-phosphoethanolamine
1955. H2O + S-1,5-Cyclohexadiene-1-carboxylate coenzymeA <-> 6-Hydroxycyclohex-1-enecarbonyl-CoA
1956. Ergothioneine <-> Trimethylamine + Thiourocanic acid
1957. H2O + Oxidized ferredoxin + Carbon monoxide <-> CO2 + Reduced ferredoxin
1958. CDPcholine + N-Acylsphingosine <-> CMP + Sphingomyelin
1959. ATP + N-Acylsphingosine <-> ADP + Ceramide 1-phosphate
   ceramide kinase (EC 2.7.1.138): Homo sapiens CERK (Q8TCT0); Mus musculus Agk (Q9ESW4)
   diacylglycerol kinase (EC 2.7.1.107): Escherichia coli dgkA (P0ABN1)
   activators (+): Cardiolipin
   cofactors: Ca2+; Mg2+
1960. UDPgalactose + N-Acylsphingosine <-> UDP + Galactosylceramide
1961. UDP-D-galactose + N-Acylsphingosine <-> UDP + D-Galactosylceramide
1962. H2O + N-Acylsphingosine <-> Fatty acid + Sphingosine
   ceramidase (EC 3.5.1.23): Mus musculus Asah2 (Q9JHE3)
   inhibitors (-): N-Oleoylethanolamine; Sphinganine
1963. H+ + NADPH + O2 + Taxa-4(20),11(12)-dien-5alpha-ol <-> H2O + NADP+ + Taxa-4(20),11(12)-dien-5alpha,13alpha-diol
1964. ATP + 2 H2O + 5-Oxoproline <-> ADP + Phosphate + L-Glutamate
   5-oxoprolinase (ATP-hydrolysing) (EC 3.5.2.9): Saccharomyces cerevisiae OXP1 (P28273)
   cofactors: K+; Mg2+
1965. H2O + L-Cysteinylglycine <-> Glycine + L-Cysteine
   leucyl aminopeptidase (EC 3.4.11.1): Arabidopsis thaliana; Bos taurus LAP3 (P00727)
   Dipeptidases (EC 3.4.13): Raphanus sativus; Saccharomyces cerevisiae DUG1 (P43616)
   cytosol nonspecific dipeptidase (EC 3.4.13.18): Homo sapiens CNDP2 (Q96KP4)
   PepB aminopeptidase (EC 3.4.11.23): Escherichia coli pepB (P37095)
   Aminopeptidases (EC 3.4.11): Treponema denticola
   membrane alanyl aminopeptidase (EC 3.4.11.2): Rattus norvegicus Anpep (P15684)
   activators (+): Mn2+
   cofactors: Mn2+; Zn2+